STING1 trafficking from the endoplasmic reticulum to the ERGIC following phosphorylation by MAP3K7/TAK1, interaction with STEEP1 and association with SEC24C component of COPII vesicles (Human).
GO-CAM causal activity model. Organism: Homo sapiens.
Gene products: CGAS, IRF3, MAP3K7, PIK3C3, PIKFYVE, SEC24C, STEEP1, STING1, TAB1, TBK1

Steps, upstream to downstream:
1. signaling adaptor activity, enabled by STING1 [direct assay: PMID 37832545]
   input: TAB1 [PMID 37832545]
   occurs in: endoplasmic reticulum membrane [PMID 37832545]
   part of: protein localization to endoplasmic reticulum (part of cGAS/STING signaling pathway) [PMID 37832545]
   small-molecule activator (+): 2'-3'-cGAMP(2-); cholesterol; 1-phosphatidyl-1D-myo-inositol 3,5-bisphosphate(5-)
   directly positively regulates (+) step 2 (TAB1 protein serine/threonine kinase activator activity) [direct assay: PMID 37832545]

2. protein serine/threonine kinase activator activity, enabled by TAB1 [direct assay: PMID 37832545]
   input: MAP3K7 [PMID 37832545]
   occurs in: endoplasmic reticulum membrane [PMID 37832545]
   part of: positive regulation of cGAS/STING signaling pathway [PMID 37832545]
   directly positively regulates (+) step 3 (MAP3K7 protein serine/threonine kinase activity) [direct assay: PMID 37832545]

3. protein serine/threonine kinase activity, enabled by MAP3K7 [direct assay: PMID 37832545]
   input: STING1 [PMID 37832545]
   occurs in: endoplasmic reticulum membrane [PMID 37832545]
   part of: positive regulation of cGAS/STING signaling pathway [PMID 37832545]
   directly positively regulates (+) step 4 (STEEP1 protein-macromolecule adaptor activity) [direct assay: PMID 37832545]

4. protein-macromolecule adaptor activity, enabled by STEEP1 [direct assay: PMID 32690950, PMID 37832545]
   input: STING1 [PMID 32690950, PMID 37832545]; PIK3C3 [PMID 32690950]
   occurs in: endoplasmic reticulum membrane [PMID 32690950]
   part of: endoplasmic reticulum membrane organization [PMID 32690950, PMID 37832545]
   directly positively regulates (+) step 5 (SEC24C cargo adaptor activity) [direct assay: PMID 32690950, PMID 37832545]

5. cargo adaptor activity, enabled by SEC24C (part of COPII vesicle coat) [direct assay: PMID 41887218]
   input: STING1 [PMID 41887218]
   occurs in: endoplasmic reticulum membrane [PMID 10329445]
   part of: endoplasmic reticulum to Golgi vesicle-mediated transport [PMID 41887218]
   directly positively regulates (+) step 6 (STING1 signaling adaptor activity) [direct assay: PMID 41887218]

6. signaling adaptor activity, enabled by STING1 [direct assay: PMID 25636800]
   input: IRF3 [PMID 25636800]; TBK1 [PMID 25636800]
   occurs in: endoplasmic reticulum-Golgi intermediate compartment membrane [PMID 32690950]
   part of: cGAS/STING signaling pathway [PMID 25636800]
   directly positively regulates (+) step 7 (TBK1 protein serine/threonine kinase activity) [direct assay: PMID 25636800]

7. protein serine/threonine kinase activity, enabled by TBK1 [direct assay: PMID 25636800]
   input: IRF3 [PMID 25636800]
   occurs in: cytosol [PMID 21813773]
   part of: positive regulation of type I interferon production [PMID 25636800]

8. 2',3'-cyclic GMP-AMP synthase activity, enabled by CGAS [direct assay: PMID 32911482, PMID 32912999]
   occurs in: cytosol [PMID 31544964]
   output: 2'-3'-cGAMP(2-) [PMID 32911482]
   part of: cGAS/STING signaling pathway [PMID 32911482, PMID 32912999]

9. 1-phosphatidylinositol-3-phosphate 5-kinase activity, enabled by PIKFYVE [direct assay: PMID 41639454]
   output: 1-phosphatidyl-1D-myo-inositol 3,5-bisphosphate(5-) [PMID 41639454]
   part of: positive regulation of cGAS/STING signaling pathway [PMID 41639454]